MNXR181016: anthocyanidin reductase

Reaction: 2 NADH (MNXM10) + IdB 1027 (MNXM1372543) + 3 H(+) (MNXM1) = (2R,3S)-catechin (MNXM734430) + 2 NAD(+) (MNXM8)
Mass and charge balanced.
Compounds:
- NADH (MNXM10; chebi:57945), C21H27N7O14P2, charge -2, SMILES NC(=O)C1=CN([C@@H]2O[C@H](COP(=O)([O-])OP(=O)([O-])OC[C@H]3O[C@@H](N4C=NC5=C4N=CN=C5N)[C@H](O)[C@@H]3O)[C@@H](O)[C@H]2O)C=CC1
- IdB 1027 (MNXM1372543; seedM:cpd03502), C15H9O6, charge -1, SMILES O=C1C=C([O-])C2=CC(=O)C(C3=CC=C(O)C(O)=C3)OC2=C1
- H(+) (MNXM1; mnx:PROTON), H, charge 1, SMILES [H+]
- (2R,3S)-catechin (MNXM734430; chebi:15600), C15H14O6, charge 0, SMILES OC1=CC2=C(C[C@H](O)[C@@H](C3=CC(O)=C(O)C=C3)O2)C(O)=C1
- NAD(+) (MNXM8; chebi:57540), C21H26N7O14P2, charge -1, SMILES NC(=O)C1=CC=C[N+]([C@@H]2O[C@H](COP(=O)([O-])OP(=O)([O-])OC[C@H]3O[C@@H](N4C=NC5=C4N=CN=C5N)[C@H](O)[C@@H]3O)[C@@H](O)[C@H]2O)=C1
EC numbers: 1.3.1.77 (anthocyanidin reductase [(2R,3R)-flavan-3-ol-forming])

The same reaction in each source database:
- ModelSEED rxn35647 (anthocyanidin reductase; 1.3.1.77-RXN.c.metaexp.CPD-1961_CPD-591_NAD_NADH; AtANR; MtANR; flavan-3-ol:NAD(P)+ oxidoreductase): 2 NAD + Cianidanol = 2 NADH + 2 H+ + IdB 1027
